Reaction: meso-tartaric acid:NAD+ oxidoreductase
KEGG reaction R02545

## Equation
meso-Tartaric acid + NAD+ <=> 2-Hydroxy-3-oxosuccinate + NADH + H+

## Compounds
- NAD+ (C00003, C21H28N7O14P2)
- NADH (C00004, C21H29N7O14P2)
- H+ (C00080, H)
- meso-Tartaric acid (C00552, C4H6O6)
- 2-Hydroxy-3-oxosuccinate (C03459, C4H4O6)

## Substrate-product pairs
- NAD+ / NADH (RC00001)
- meso-Tartaric acid / 2-Hydroxy-3-oxosuccinate (RC00084)

## Pathways
- Glyoxylate and dicarboxylate metabolism (map00630)

## Enzymes
- tartrate dehydrogenase (EC 1.1.1.93)

## Orthologs
- tartrate dehydrogenase/decarboxylase / D-malate dehydrogenase (ttuC, dmlA, K07246): E. coli dmlA

## Cross-references
- RHEA: 16460
